Caption: Technology road map for (2S, 3S)-2,3-BD production from glucose by recombinant E. coli. ALS α-acetolactate synthase, meso-BDH meso-butane-2,3-diol dehydrogenase, NOD non-enzymatic oxidative decarboxylation, EMP Embden–Meyerhof–Parnas pathway
Paper: Metabolic engineering of Escherichia coli for production of (2S,3S)-butane-2,3-diol from glucose. Haipei Chu, et al. Biotechnol Biofuels. 2015;8:143. PMC4570510, F1
Pathway figure: Technology road map for (2S, 3S)-2,3-BD production from glucose by recombinant E
